Class: ion channel

Ligands:
1. phloretin (channel blocker, non-selective; pIC50 4.5; human)

Target: ClC-3
Family: ClC family
Genes: human CLCN3; mouse Clcn3; rat Clcn3